ethiprole
Mus musculus, Comparative Toxicogenomics Database, MeSH C472185

Effects on cell and tissue processes:
- ethiprole results in increased negative regulation of mitochondrial membrane potential, in Brain, Neural Stem Cells, Cell Line, Tumor (PMID 38040083)
